Gamma-hexachlorocyclohexane degradation: steps and enzymes across species

Class: Xenobiotic degradation. Curated in 2 organisms.

Members:
- Haloalkane dehalogenase (EC 3.8.1.5), 2 proteins: 1-haloalkane + H2O = a halide anion + a primary alcohol + H(+); (3R,6R)-1,3,4,6-tetrachlorocyclohexa-1,4-diene + 2 H2O = 2,5-dichlorocyclohexa-2,5-dien-1,4-diol + 2 chloride + 2 H(+)
- 2,5-dichloro-2,5-cyclohexadiene-1,4-diol dehydrogenase (EC 1.1.1.-), 2 proteins: 2,5-dichlorocyclohexa-2,5-dien-1,4-diol + NAD(+) = 2,5-dichlorohydroquinone + NADH + H(+)
- 2,5-dichlorohydroquinone reductive dechlorinase (EC 2.5.1.-), 2 proteins: 2,5-dichlorohydroquinone + 2 glutathione = chlorohydroquinone + glutathione disulfide + chloride + H(+); chlorohydroquinone + 2 glutathione = hydroquinone + glutathione disulfide + chloride + H(+)
- Gamma-hexachlorocyclohexane dehydrochlorinase (EC 4.5.1.-), 1 protein: gamma-hexachlorocyclohexane = (3R,4S,5S,6R)-pentachlorocyclohexene + chloride + H(+); (3R,4S,5S,6R)-pentachlorocyclohexene = (3R,6R)-1,3,4,6-tetrachlorocyclohexa-1,4-diene + chloride + H(+)
- Chlorohydroquinone/hydroquinone 1,2-dioxygenase (EC 1.13.11.66), 1 protein: hydroquinone + O2 = (2E,4Z)-4-hydroxy-6-oxohexa-2,4-dienoate + H(+); chlorohydroquinone + O2 = 5-chlorocarbonyl-4-hydroxy-penta-2,4-dienoate + H(+)
- Maleylacetate reductase (EC 1.3.1.-), 1 protein: 3-oxoadipate + NAD(+) = maleylacetate + NADH + H(+)
